RHEA:22844: glyceollin synthase

Enzyme classification: EC 1.14.14.135, glyceollin synthase
Equation: (6aS,11aS)-4-dimethylallyl-3,6a,9-trihydroxypterocarpan + reduced [NADPH--hemoprotein reductase] + O2 = glyceollin I + oxidized [NADPH--hemoprotein reductase] + 2 H2O + H(+)
Left side:
- (6aS,11aS)-4-dimethylallyl-3,6a,9-trihydroxypterocarpan: CHEBI:50036; formula C20H20O5, charge 0; SMILES CC(C)=CCc1c(O)ccc2c1OC[C@@]1(O)c3ccc(O)cc3O[C@@H]21
- reduced [NADPH--hemoprotein reductase]: GENERIC:11964; reactive part FMNH2 (CHEBI:57618)
- O2 [dioxygen]: CHEBI:15379; formula O2, charge 0; SMILES O=O
Right side:
- glyceollin I [glyceollin]: CHEBI:16470; formula C20H18O5, charge 0; SMILES CC1(C)C=Cc2c(ccc3c2OC[C@@]2(O)c4ccc(O)cc4O[C@@H]32)O1
- oxidized [NADPH--hemoprotein reductase]: GENERIC:11965; reactive part FMN (CHEBI:58210)
- H(+) [hydron]: CHEBI:15378; formula H, charge 1; SMILES [H+]
- 2 x H2O [water]: CHEBI:15377; formula H2O, charge 0; SMILES O
Reaction SMILES (left to right): [H][C@@]12OC3=CC(O)=CC=C3[C@]1(O)COC1=C2/C=C/C(O)=C\1CC=C(C)C.CC1=C(C)C=C2C(=C1)NC1=C(NC(=O)NC1=O)N2C[C@H](O)[C@H](O)[C@H](O)COP(=O)([O-])[O-].O=O>>[H][C@@]12OC3=C(C=CC(O)=C3)[C@]1(O)COC1=C3C=CC(C)(C)OC3=CC=C12.CC1=C(C)C=C2C(=C1)/N=C1/C(=O)[N-]C(=O)N=C1N2C[C@H](O)[C@H](O)[C@H](O)COP(=O)([O-])[O-].[H]O[H].[H]O[H].[H+]
Status: approved, chemically balanced.
Gene Ontology function: GO:0033769 glyceollin synthase activity
Cross-references: MetaCyc RXN-4511; KEGG R07197

Literature: PMID:3369863
